Organism: Homo sapiens
Assembly: Homotrimer.

Components:
- COL7A1 (Collagen alpha-1(VII) chain, UniProt Q02388), 3 copies

Evidence: biological system reconstruction evidence based on orthology evidence used in manual assertion (ECO:0005544)
References: PMID 17876790, PMID 1916105, PMID 29853175

Complex: Collagen type VII trimer
Complex Portal accession: CPX-1737
Also called: Type VII collagen

Synthesized by keratinocytes. The non-collagenous NC1 domain has been shown to bind basement membrane type IV collagen. Forms anchoring fibrils which may contribute to epithelial basement membrane organization and adherence

Properties: Contains a long discontinuous triple helical region with a very large non-triple helical, non-collagenous NC1 domain at the C-terminal end of the molecule. Assembled first into antiparallel dimers that overlap by 60 nm. The NH2-terminal non-collagenous NC2 domain appears to be cleaved during this process. The dimers then laterally aggregate in a nonstaggered fashion, most probably by triple helix-triple helix interactions, to become the main constituent of anchoring fibrils.

Gene Ontology: collagen type VII trimer (GO:0005590); extracellular matrix structural constituent (GO:0005201); cell adhesion (GO:0007155)